EC 2.3.1.56: aromatic-hydroxylamine O-acetyltransferase

Reaction catalysed:
- N-hydroxy-4-acetylaminobiphenyl = N-acetoxy-4-aminobiphenyl
Comments:
- Transfers the N-acetyl group of some aromatic acethydroxamates to the O-position of some aromatic hydroxylamines.
Class: Transferases (EC 2.-.-.-) > Acyltransferases (EC 2.3.-.-) > Transferring groups other than amino-acyl groups (EC 2.3.1.-)
Rhea reactions: N-hydroxy-4-acetylaminobiphenyl = N-acetoxy-4-aminobiphenyl (RHEA:20325)
